MNXR119258: reaction in the MetaNetX namespace

Reaction: 3-oxotetradecanoic acid + a soluble [acyl-carrier protein] = O-(S-3-oxotetradecanoylpantetheine-4'-phosphoryl)-L-serine residue + H2O
Mass and charge balanced.
EC numbers: 3.1.2

The same reaction in each source database:
- MetaCyc RXN-15280: a 3-oxotetradecanoyl-[acp] + H2O => 3-oxo-myristate + a soluble [acyl-carrier protein] + H+
